MNXR199962: reaction in the MetaNetX namespace

Reaction: 2,3-dihydroxybenzoyl-[MxcF aryl-carrier protein] (MNXM1562606) + H(+) (MNXM1) + AMP (MNXM728294) = a holo-[MxcF aryl-carrier protein] (MNXM1563000) + 2,3-dihydroxybenzoyl-5'-AMP (MNXM1978)
Mass and charge balanced.

The same reaction in each source database:
- MetaCyc RXN-23310: (2,3-dihydroxybenzoyl)adenylate + a holo-[MxcF aryl-carrier protein] => 2,3-dihydroxybenzoyl-[MxcF aryl-carrier protein] + AMP + H+
